BioModels BIOMD0000000975, file Leloup2004_CircadianRhythmsSet4.xml: Leloup2004 - Mammalian Circadian Rhythm models for 23.8 and 24.2 hours timeperiod

Organism: Homo sapiens
Publication: PMID 15363675
Annotated as: GO:0043153

This a model from the article:
Modeling the mammalian circadian clock: sensitivity analysis and multiplicity of oscillatory mechanisms.
Leloup JC, Goldbeter A. J Theor Biol. 2004 Oct 21;230(4):541-62. 15363675 ,
Abstract:
We extend the study of a computational model recently proposed for the mammalian circadian clock (Proc. Natl Acad. Sci. USA 100 (2003) 7051). The model, based on the intertwined positive and negative regulatory loops involving the Per, Cry, Bmal1, and Clock genes, can give rise to sustained circadian oscillations in conditions of continuous darkness. These limit cycle oscillations correspond to circadian rhythms autonomously generated by suprachiasmatic nuclei and by some peripheral tissues. By using different sets of parameter values producing circadian oscillations, we compare the effect of the various parameters and show that both the occurrence and the period of the oscillations are generally most sensitive to parameters related to synthesis or degradation of Bmal1 mRNA and BMAL1 protein. The mechanism of circadian oscillations relies on the formation of an inactive complex between PER and CRY and the activators CLOCK and BMAL1 that enhance Per and Cry expression. Bifurcation diagrams and computer simulations nevertheless indicate the possible existence of a second source of oscillatory behavior. Thus, sustained oscillations might arise from the sole negative autoregulation of Bmal1 expression. This second oscillatory mechanism may not be functional in physiological conditions, and its period need not necessarily be circadian. When incorporating the light-induced expression of the Per gene, the model accounts for entrainment of the oscillations by light-dark (LD) cycles. Long-term suppression of circadian oscillations by a single light pulse can occur in the model when a stable steady state coexists with a stable limit cycle. The phase of the oscillations upon entrainment in LD critically depends on the parameters that govern the level of CRY protein. Small changes in the parameters governing CRY levels can shift the peak in Per mRNA from the L to the D phase, or can prevent entrainment. The results are discussed in relation to physiological disorders of the sleep-wake cycle linked to perturbations of the human circadian clock, such as the familial advanced sleep phase syndrome or the non-24h sleep-wake syndrome.
This model was taken from the CellML repository and automatically converted to SBML.
The original model was: Leloup JC, Goldbeter A. (2004) - version02
The original CellML model was created by:
Lloyd, Catherine, May
The University of Auckland
The Bioengineering Institute

Compartments: Mammalian Cell (size 1) NCIT:C12958

Species
- MP: symbol MP_0; initial 0.5; Ensembl ENST00000317276
- MC: symbol MC_0; initial 0.3; Ensembl ENST00000008527
- MB: symbol MB_0; initial 3; Ensembl ENST00000403290
- PC: symbol PC_0; initial 1; UniProt O15534 PER1
- CC: symbol CC_0; initial 1; UniProt Q16526 CRY1
- PCP: symbol PCP_0; initial 1; UniProt O15534 PER1
- CCP: symbol CCP_0; initial 1; UniProt Q16526 CRY1
- PCC: symbol PCC_0; initial 1; GO:1990512; UniProt Q16526 CRY1; UniProt O15534 PER1
- PCN: symbol PCN_0; initial 1; GO:1990512; UniProt Q16526 CRY1; UniProt O15534 PER1
- PCNP: symbol PCNP_0; initial 1; GO:1990512; UniProt Q16526 CRY1; UniProt O15534 PER1
- PCCP: symbol PCCP_0; initial 1; GO:1990512; UniProt O15534 PER1; UniProt Q16526 CRY1
- BC: symbol BC_0; initial 1; UniProt O00327 BMAL1
- BCP: symbol BCP_0; initial 1; UniProt O00327 BMAL1
- BN: symbol BN_0; initial 1; UniProt O00327 BMAL1
- BNP: symbol BNP_0; initial 1; UniProt O00327 BMAL1
- IN: symbol IN_0; initial 1; GO:1990512; GO:1990513
- BTot: initial 2; fixed; NCIT:C25697
- CTot: initial 2; fixed; NCIT:C25697
- PTot: initial 6; fixed; NCIT:C25697

Reactions
1. Reversible reaction  between PER-CRY complex in cytosol and nucleus: PCC <=> PCN
   rate = Compartment * (k1 * PCC_0 - k2 * PCN_0)
2. Phosphorylation of PER-CRY complex in nucleus (phosphorylation): PCN => PCNP
   rate = Compartment * Henri_Michaelis_Menten__irreversible(PCN_0, Kp, V3PC)
3. Dephosphorylation of PER-CRY complex in nucleus: PCNP => PCN
   rate = Compartment * Henri_Michaelis_Menten__irreversible(PCNP_0, Kdp, V4PC)
4. Phosphorylation of PER-CRY complex in cytosol (phosphorylation): PCC => PCCP
   rate = Compartment * Henri_Michaelis_Menten__irreversible(PCC_0, Kp, V1PC)
5. Dephosphorylation of PER-CRY complex in cytosol: PCCP => PCC
   rate = Compartment * Henri_Michaelis_Menten__irreversible(PCCP_0, Kdp, V2PC)
   NCIT:C20612
6. Reversible reaction between PER, CRY and PER-CRY complex in cytosol: CC + PC <=> PCC
   rate = Compartment * (k3 * CC_0 * PC_0 - k4 * PCC_0)
7. Phosphorylation of CRY in cytosol (phosphorylation): CC => CCP
   rate = Compartment * Henri_Michaelis_Menten__irreversible(CC_0, Kp, V1C)
8. Dephosphorylation of CRY in cytosol: CCP => CC
   rate = Compartment * Henri_Michaelis_Menten__irreversible(CCP_0, Kdp, V2C)
   NCIT:C20612
9. Translation of Cry mRNA to CRY protein in cytosol: (nothing) => CC
   modifier: MC (raises the rate)
   rate = Compartment * Rate_Law_for_Translation_of_mRNA_to_protein(ksC, MC_0)
   NCIT:C80450
10. Transcription of Cry gene to Cry mRNA: (nothing) => MC
   modifier: BN (raises the rate)
   rate = Compartment * Hill__Copy(vsC, BN_0, n, KAC)
   NCIT:C17208
11. Transcription of Per gene to Per mRNA: (nothing) => MP
   modifier: BN (raises the rate)
   rate = Compartment * Hill__Copy(vsP, BN_0, n, KAP)
   NCIT:C17208
12. Translation of Per mRNA to PER protein: (nothing) => PC
   modifier: MP (raises the rate)
   rate = Compartment * Rate_Law_for_Translation_of_mRNA_to_protein(ksP, MP_0)
   NCIT:C80450
13. Phosphorylation of PER in cytosol (phosphorylation): PC => PCP
   rate = Compartment * Henri_Michaelis_Menten__irreversible(PC_0, Kp, V1P)
14. Dephosphorylation of PER in cytosol: PCP => PC
   rate = Compartment * Henri_Michaelis_Menten__irreversible(PCP_0, Kdp, V2P)
   NCIT:C20612
15. Transcription of Bmal1 gene to Bmal1 mRNA: (nothing) => MB
   modifier: BN (lowers the rate)
   rate = Compartment * Hill__copy__1(vsB, KIB, m, BN_0)
   NCIT:C17208
16. Translation of Bmal1 mRNA to BMAL1 protein: (nothing) => BC
   modifier: MB (raises the rate)
   rate = Compartment * Rate_Law_for_Translation_of_mRNA_to_protein(ksB, MB_0)
   NCIT:C80450
17. Phosphorylation of BMAL1 in cytosol (phosphorylation): BC => BCP
   rate = Compartment * Henri_Michaelis_Menten__irreversible(BC_0, Kp, V1B)
18. Dephosphorylation of BMAL1 in cytosol: BCP => BC
   rate = Compartment * Henri_Michaelis_Menten__irreversible(BCP_0, Kdp, V2B)
   NCIT:C20612
19. Reversible reation between BMAL1 in cytosol and nucleus: BC <=> BN
   rate = Compartment * (k5 * BC_0 - k6 * BN_0)
20. Phosphorylation of BMAL1 in nucleus (phosphorylation): BN => BNP
   rate = Compartment * Henri_Michaelis_Menten__irreversible(BN_0, Kp, V3B)
21. Dephosphorylation of BMAL1 in nucleus: BNP => BN
   rate = Compartment * Henri_Michaelis_Menten__irreversible(BNP_0, Kdp, V4B)
   NCIT:C20612
22. Reversible reaction between PER-CRY complex and PER-CRY-CLOCK-BMAL1 in nuclues: PCN + BN <=> IN
   rate = Compartment * (k7 * PCN_0 * BN_0 - k8 * IN_0)
23. Degradation of the PER-CRY-CLOCK-BMAL1 complex: IN => (nothing)
   rate = Compartment * Henri_Michaelis_Menten__irreversible(IN_0, Kd, vdIN)
   NCIT:C61559
24. Degradation of Cry mRNA: MC => (nothing)
   rate = Compartment * Henri_Michaelis_Menten__irreversible(MC_0, KmC, vmC)
   NCIT:C61559
25. Degradation of CRY-P protein in cytosol: CCP => (nothing)
   rate = Compartment * Henri_Michaelis_Menten__irreversible(CCP_0, Kd, vdCC)
   NCIT:C61559
26. Non-specific degradation of Cry mRNA: MC => (nothing)
   rate = Compartment * kdmc * MC_0
   NCIT:C61559
27. Degradation of PER-CRY complex in cytosol: PCCP => (nothing)
   rate = Compartment * Henri_Michaelis_Menten__irreversible(PCCP_0, Kd, vdPCC)
   NCIT:C61559
28. Degradation of PER-CRY complex in nucleus: PCNP => (nothing)
   rate = Compartment * Henri_Michaelis_Menten__irreversible(PCNP_0, Kd, vdPCN)
   NCIT:C61559
29. Degradation of Per mRNA: MP => (nothing)
   rate = Compartment * Henri_Michaelis_Menten__irreversible(MP_0, KmP, vmP)
   NCIT:C61559
30. Degradation of PER-P in cytosol: PCP => (nothing)
   rate = Compartment * Henri_Michaelis_Menten__irreversible(PCP_0, Kd, vdPC)
   NCIT:C61559
31. Non-specific degradation of Per mRNA: MP => (nothing)
   rate = Compartment * kdmp * MP_0
   NCIT:C61559
32. Degradation of Bmal1 mRNA: MB => (nothing)
   rate = Compartment * Henri_Michaelis_Menten__irreversible(MB_0, KmB, vmB)
   NCIT:C61559
33. Non-specific degradation of Bmal1 mRNA: MB => (nothing)
   rate = Compartment * kdmb * MB_0
   NCIT:C61559
34. Degradation of BMAL1-P in cytosol: BCP => (nothing)
   rate = Compartment * Henri_Michaelis_Menten__irreversible(BCP_0, Kd, vdBC)
   NCIT:C61559
35. Degradation of BMAL1-P in nucleus: BNP => (nothing)
   rate = Compartment * Henri_Michaelis_Menten__irreversible(BNP_0, Kd, vdBN)
   NCIT:C61559
36. Non-specific degradation of PER protein in cytosol: PC => (nothing)
   rate = Compartment * kdn * PC_0
   NCIT:C61559
37. Non-specific degradation of CRY protein in cytosol: CC => (nothing)
   rate = Compartment * kdnc * CC_0
   NCIT:C61559
38. Non-specific degradation of PER-P protein in cytosol: PCP => (nothing)
   rate = Compartment * kdn * PCP_0
   NCIT:C61559
39. Non-specific degradation of CRY-P protein in cytosol: CCP => (nothing)
   rate = Compartment * kdn * CCP_0
   NCIT:C61559
40. Non-specific degradation of PER-CRY protein complex in cytosol: PCC => (nothing)
   rate = Compartment * kdn * PCC_0
   NCIT:C61559
41. Non-specific degradation of PER-CRY protein complex in nucleus: PCN => (nothing)
   rate = Compartment * kdn * PCN_0
   NCIT:C61559
42. Non-specific degradation of PER-CRY-P protein complex in cytosol: PCCP => (nothing)
   rate = Compartment * kdn * PCCP_0
   NCIT:C61559
43. Non-specific degradation of PER-CRY-P protein complex in nucleus: PCNP => (nothing)
   rate = Compartment * kdn * PCNP_0
   NCIT:C61559
44. Non-specific degradation of BMAL1 protein in cytosol: BC => (nothing)
   rate = Compartment * kdn * BC_0
   NCIT:C61559
45. Non-specific degradation of BMAL1-P protein in cytosol: BCP => (nothing)
   rate = Compartment * kdn * BCP_0
   NCIT:C61559
46. Non-specific degradation of BMAL1 protein in nucleus: BN => (nothing)
   rate = Compartment * kdn * BN_0
   NCIT:C61559
47. Non-specific degradation of BMAL1-P protein in nucleus: BNP => (nothing)
   rate = Compartment * kdn * BNP_0
   NCIT:C61559
48. Non-specific degradation of PER-CRY-BMAL1-CLOCK complex in nucleus: IN => (nothing)
   rate = Compartment * kdn * IN_0
   NCIT:C61559

Rules and equations
- vsP = vstot
- vsC = 0.8 * vstot
- PTot = PC + PCCP + PCC + PCNP + PCN + PCP
- CTot = CC + CCP
- BTot = BN + BC
- ksC = kstot
- ksP = 0.5 * kstot
- V1P = Vphos
- V1PC = Vphos
- V3PC = Vphos
- vsB = 0.7 * vstot
- ksB = kstot
- d(MP)/dt = vsP * BN^n / (KAP^n + BN^n) - (vmP * MP / (KmP + MP) + kdmp * MP)
- d(MC)/dt = vsC * BN^n / (KAC^n + BN^n) - (vmC * MC / (KmC + MC) + kdmc * MC)
- d(MB)/dt = vsB * KIB^m / (KIB^m + BN^m) - (vmB * MB / (KmB + MB) + kdmb * MB)
- d(PC)/dt = ksP * MP + V2P * PCP / (Kdp + PCP) + k4 * PCC - (V1P * PC / (Kp + PC) + k3 * PC * CC + kdn * PC)
- d(CC)/dt = ksC * MC + V2C * CCP / (Kdp + CCP) + k4 * PCC - (V1C * CC / (Kp + CC) + k3 * PC * CC + kdnc * CC)
- d(PCP)/dt = V1P * PC / (Kp + PC) - (V2P * PCP / (Kdp + PCP) + vdPC * PCP / (Kd + PCP) + kdn * PCP)
- d(CCP)/dt = V1C * CC / (Kp + CC) - (V2C * CCP / (Kdp + CCP) + vdCC * CCP / (Kd + CCP) + kdn * CCP)
- d(PCC)/dt = V2PC * PCCP / (Kdp + PCCP) + k3 * PC * CC + k2 * PCN - (V1PC * PCC / (Kp + PCC) + k4 * PCC + k1 * PCC + kdn * PCC)
- d(PCN)/dt = V4PC * PCNP / (Kdp + PCNP) + k1 * PCC + k8 * IN - (V3PC * PCN / (Kp + PCN) + k2 * PCN + k7 * BN * PCN + kdn * PCN)
- d(PCCP)/dt = V1PC * PCC / (Kp + PCC) - (V2PC * PCCP / (Kdp + PCCP) + vdPCC * PCCP / (Kd + PCCP) + kdn * PCCP)
- d(PCNP)/dt = V3PC * PCN / (Kp + PCN) - (V4PC * PCNP / (Kdp + PCNP) + vdPCN * PCNP / (Kd + PCNP) + kdn * PCNP)
- d(BC)/dt = V2B * BCP / (Kdp + BCP) + k6 * BN + ksB * MB - (V1B * BC / (Kp + BC) + k5 * BC + kdn * BC)
- d(BCP)/dt = V1B * BC / (Kp + BC) - (V2B * BCP / (Kdp + BCP) + vdBC * BCP / (Kd + BCP) + kdn * BCP)
- d(BN)/dt = V4B * BNP / (Kdp + BNP) + k5 * BC + k8 * IN - (V3B * BN / (Kp + BN) + k6 * BN + k7 * BN * PCN + kdn * BN)
- d(BNP)/dt = V3B * BN / (Kp + BN) - (V4B * BNP / (Kdp + BNP) + vdBN * BNP / (Kd + BNP) + kdn * BNP)
- d(IN)/dt = k7 * BN * PCN - (k8 * IN + vdIN * IN / (Kd + IN) + kdn * IN)

Functions
- Henri_Michaelis_Menten__irreversible(substrate, Km, V) = V * substrate / (Km + substrate)
- Hill__Copy(V, substrate, h, k) = V * substrate^h / (k^h + substrate^h)
- Hill__copy__1(V, k, m, substrate) = V * k^m / (k^m + substrate^m)
- Rate_Law_for_Translation_of_mRNA_to_protein(k, modifier) = k * modifier

Parameters
MP = 0.5 nmol/l; vmP = 1.1 mmol/(l*s); kdmp = 0.01 1/ms; KAP = 0.7 nmol/l; KmP = 0.3 nmol/l; MC = 0.3 nmol/l; vmC = 1 mmol/(l*s); kdmc = 0.01 1/ms; KAC = 1 nmol/l; KmC = 0.4 nmol/l; MB = 3 nmol/l; vmB = 0.2 mmol/(l*s)
kdmb = 0.01 1/ms; KIB = 0.8 nmol/l; KmB = 0.4 nmol/l; PC = 1 nmol/l; CC = 1 nmol/l; PCP = 1 nmol/l; CCP = 1 nmol/l; PCC = 1 nmol/l; PCN = 1 nmol/l; PCCP = 1 nmol/l; PCNP = 1 nmol/l; BC = 1 nmol/l
BCP = 1 nmol/l; BN = 1 nmol/l; BNP = 1 nmol/l; IN = 1 nmol/l; k1 = 0.8 1/ms; k2 = 0.2 1/ms; k3 = 0.8 ml/(mol*s); k4 = 0.2 1/ms; k5 = 0.4 1/ms; k6 = 0.2 1/ms; k7 = 0.5 ml/(mol*s); k8 = 0.1 1/ms
kdnc = 0.01 1/ms; kdn = 0.01 1/ms; kstot = 1 1/ms; m = 4 1; n = 4 1; vstot = 1 mmol/(l*s); Kd = 0.3 nmol/l; Kdp = 0.3 nmol/l; Kp = 0.1 nmol/l; Vphos = 0.6 mmol/(l*s); V1B = 1 mmol/(l*s); V1C = 0.6 mmol/(l*s)
V2B = 0.1 mmol/(l*s); V2C = 0.1 mmol/(l*s); V2P = 0.3 mmol/(l*s); V2PC = 0.1 mmol/(l*s); V3B = 1 mmol/(l*s); V4B = 0.2 mmol/(l*s); V4PC = 0.1 mmol/(l*s); vdBC = 1 mmol/(l*s); vdBN = 0.5 mmol/(l*s); vdCC = 0.7 mmol/(l*s); vdIN = 0.8 mmol/(l*s); vdPC = 0.7 mmol/(l*s)
vdPCC = 1 mmol/(l*s); vdPCN = 1 mmol/(l*s)